Anagrelide Predicted Metabolism Pathway new (PW175967)

Organism: Homo sapiens
Category: Metabolic

Summary
Metabolites of Anagrelide are predicted with biotransformer.

Proteins
Cytochrome P450 3A4 (CYP3A4, P08684)

Compounds and other labels in the diagram
Anagrelide; Liver

References
PMID 35536252